Organism: Caenorhabditis elegans
Assembly: Heterodimer

Components:
1. paxt-1 (Partner of xrn-2 protein 1, UniProt Q21738), 1 copy
2. xrn-2 (5'-3' exoribonuclease 2 homolog, UniProt Q9U299), 1 copy

EC: 3.1.13
PDB structures: 5fir
Evidence: physical interaction evidence used in manual assertion (ECO:0000353)
References: PMID 26779609, PMID 24462208

Complex: xtbd-paxt-1 complex
Complex Portal accession: CPX-420

5'-3' exonuclease complex that maintains the steady-state concentration and turnover of microRNAs (miRNA) by degradation of mature miRNA. Paxt-1 stabilizes and enhances the activity of xrn-2 within the complex.

Properties: Molecular mass: 83kDa. Melting temperature: 55 degrees Celsius. KM=0.287 uM for 30nt RNA-DNA duplex. Vmax=0.000168 umol/sec/ug enzyme. Kcat=0.011/sec.

Gene Ontology: negative regulation of gene silencing by miRNA (GO:0060965); miRNA catabolic process (GO:0010587); 5'-3' exonuclease activity (GO:0008409)